Isradipine (PW124417)

Organism: Homo sapiens
Category: Drug Action

Summary:
Isradipine belongs to the dihydropyridine (DHP) class of calcium channel blockers (CCBs), the most widely used class of CCBs. It is structurally related to felodipine, nifedipine, and nimodipine and is the most potent calcium-channel blocking agent of the DHP class. Isradipine binds to calcium channels with high affinity and specificity and inhibits calcium flux into cardiac and arterial smooth muscle cells. It exhibits greater selectivity towards arterial smooth muscle cells owing to alternative splicing of the alpha-1 subunit of the channel and increased prevalence of inactive channels in smooth muscle cells. Isradipine may be used to treat mild to moderate essential hypertension. (DrugBank) Isradipine belongs to the dihydropyridine (DHP) class of calcium channel blockers (CCBs), the most widely used class of CCBs. There are at least five different types of calcium channels in Homo sapiens: L-, N-, P/Q-, R- and T-type. CCBs target L-type calcium channels, the major channel in muscle cells that mediates contraction. Similar to other DHP CCBs, isradipine binds directly to inactive calcium channels stabilizing their inactive conformation. Since arterial smooth muscle depolarizations are longer in duration than cardiac muscle depolarizations, inactive channels are more prevalent in smooth muscle cells. Alternative splicing of the alpha-1 subunit of the channel gives isradipine additional arterial selectivity. At therapeutic sub-toxic concentrations, isradipine has little effect on cardiac myocytes and conduction cells. (DrugBank)

Proteins:
Tropomyosin alpha-1 chain (TPM1, P09493); Tropomyosin beta chain (TPM2, P07951); Voltage-dependent P/Q-type calcium channel subunit alpha-1A (CACNA1A, O00555); Voltage-dependent L-type calcium channel subunit beta-1 (CACNB1, Q02641); Voltage-dependent calcium channel subunit alpha-2/delta-2 (CACNA2D2, Q9NY47); Beta-1 adrenergic receptor (ADRB1, P08588); cAMP-dependent protein kinase type I-alpha regulatory subunit (PRKAR1A, P10644); Voltage-dependent L-type calcium channel subunit alpha-1C (CACNA1C, Q13936); Ryanodine receptor 2 (RYR2, Q92736); Muscarinic acetylcholine receptor M2 (CHRM2, P08172); Cardiac phospholamban (PLN, P26678); Sarcoplasmic/endoplasmic reticulum calcium ATPase 2 (ATP2A2, P16615); Inward rectifier potassium channel 4 (KCNJ4, P48050); Potassium voltage-gated channel subfamily D member 3 (KCND3, Q9UK17); Kv channel-interacting protein 2 (KCNIP2, Q9NS61); Potassium voltage-gated channel subfamily A member 5 (KCNA5, P22460); Disks large homolog 1 (DLG1, Q12959); Potassium voltage-gated channel subfamily KQT member 1 (KCNQ1, P51787); Potassium voltage-gated channel subfamily E member 1 (KCNE1, P15382); Potassium voltage-gated channel subfamily E member 2 (KCNE2, Q9Y6J6); ATP-binding cassette sub-family C member 8 (ABCC8, Q09428); ATP-sensitive inward rectifier potassium channel 8 (KCNJ8, Q15842); ATP-sensitive inward rectifier potassium channel 11 (KCNJ11, Q14654); ATP-binding cassette sub-family C member 9 (ABCC9, O60706); Potassium channel subfamily K member 1 (KCNK1, O00180); Sodium/calcium exchanger 1 (SLC8A1, P32418); Potassium/sodium hyperpolarization-activated cyclic nucleotide-gated channel 4 (HCN4, Q9Y3Q4); Sodium channel protein type 5 subunit alpha (SCN5A, Q14524); Beta-2-syntrophin (SNTB2, Q13425); Beta-1-syntrophin (SNTB1, Q13884); Alpha-1-syntrophin (SNTA1, Q13424); Voltage-dependent T-type calcium channel subunit alpha-1H (CACNA1H, O95180); Voltage-dependent T-type calcium channel subunit alpha-1G (CACNA1G, O43497); cAMP-dependent protein kinase catalytic subunit alpha (PRKACA, P17612); Inward rectifier potassium channel 2 (KCNJ2, P63252); G protein-activated inward rectifier potassium channel 1 (KCNJ3, P48549); G protein-activated inward rectifier potassium channel 4 (KCNJ5, P48544); Potassium voltage-gated channel subfamily H member 2 (KCNH2, Q12809); Putative Dol-P-Glc:Glc(2)Man(9)GlcNAc(2)-PP-Dol alpha-1,2-glucosyltransferase (ALG10B, Q5I7T1)

Compounds and other labels in the diagram:
Calcium; Isradipine; Organic Cation; Phosphate; Troponin

References:
PMID 32227234, PMID 29126136